Candidate Homo sapiens genes, from OCR of the figure and alias matching: APC, ATR, ATM, ESR1, ESR2, IL4, RASSF1, CDK1, CDC20, BUB3, PLK1, SKP2, PART1, CDK2

Caption: MetaCore pathway analysis of the coexpression gene network of proteasome 20S subunit alpha 7 (PSMA7) in breast cancer patients. We used the MetaCore platform to analyze genes coexpressed with PSMA7 from the associated METABRIC and TCGA datasets, and downstream pathway analyses revealed that “Cell cycle_Role of APC in cell cycle regulation” participates in breast cancer development.
Paper: Prognostic and Genomic Analysis of Proteasome 20S Subunit Alpha (PSMA) Family Members in Breast Cancer. Chung-Chieh Chiao, et al. Diagnostics (Basel). 2021 Dec;11(12):2220. PMC8699889, F11
Pathway figure: Prognostic and Genomic Analysis of Proteasome 20S Subunit Alpha (PSMA) Family Members in Breast Cancer
